Chlordecone
Rodentia, Comparative Toxicogenomics Database, MeSH D007631

Effects on cell and tissue processes:
- [Chlordecone co-treated with Calcium] results in increased protein kinase C activity, in Brain (PMID 2706741)
